SynGO synapse annotation of Gria3
GO-CAM causal activity model. Organism: Mus musculus.
Rationale: This paper shows a novel GluR3 dependent mechanism of LTP in the cerebellum. GluR3 is shown to mediate enhanced postsynaptic responses in PF to PC synapses. The enhancement of responses is not mediated by trafficking (more AMPARs in the PSD membrane as shown for the hippocampal CA1-CA3 synapse), but via cAMP dependent change in the single channel concuctance of Glur3 containing receptors. Overall it can be concluded that GluR3 mediates membrane potential changes in the postsynaptic membrane. Fig.2: "GluA3 Is Required for PF-PC LTP, but Not LTD" Fig.3: "Rising cAMP Levels Produce GluA3-Dependent Postsynaptic Potentiation" Fig.4: "Rising cAMP Levels Produce GluA3-Dependent Synaptic Potentiation without AMPAR Trafficking" Fig.5: "GluA3 Plasticity Occurs through cAMP-Dependent Changes of Single-Channel Conductance and Open Probability". Experimental description: "PC-specific GluA3-KO mice were generated by crossing floxed GluA3 mice ..."

Annotated activities:
1. transmitter-gated monoatomic ion channel activity involved in regulation of postsynaptic membrane potential, enabled by Gria3 [PMID 28103481]
   occurs in: parallel fiber to Purkinje cell synapse [PMID 28103481]

Gene products: Gria3